One subsystem of iSFV_1184, a genome-scale metabolic model of Shigella flexneri 5 str. 8401: 46 reactions and 24 genes.

- 1,4-alpha-D-glucan [extracellular space] → 1,4-alpha-D-glucan [periplasm]. 1,4-alpha-D-glucan transport via diffusion (extracellular to periplasm) irreversible (EC 2.4.1.161), encoded by lamB [SFV_4178]. MetaNetX MNXR94694.
- N-Acetylneuraminate [extracellular space] ⇌ N-Acetylneuraminate [periplasm]. N-acetylneuraminate transport via diffusion (extracellular to periplasm), encoded by yjhA [SFV_4216] or ompF [SFV_0931] or ompC [SFV_2290]. Rhea 28994, 28993; MetaNetX MNXR95292.
- Adenosine [extracellular space] ⇌ Adenosine [periplasm]. Adenosine transport via diffusion (extracellular to periplasm), encoded by tsx [SFV_0376]. MetaNetX MNXR95460.
- Adenosylcobalamin [extracellular space] + H+ [periplasm] → Adenosylcobalamin [periplasm] + H+ [cytosol]. Adenosylcobalimin transport via ton system (extermal), encoded by btuB [SFV_4039] and (tonB [SFV_1266] and exbD [SFV_3056] and exbB [SFV_3057]). MetaNetX MNXR95472.
- Aerobactin minus Fe3 [periplasm] + H+ [periplasm] → Aerobactin minus Fe3 [extracellular space] + H+ [cytosol]. Aerobactin secretion (to extracellular), no gene assigned. MetaNetX MNXR95929.
- Aerobactin [extracellular space] + H+ [periplasm] → Aerobactin [periplasm] + H+ [cytosol]. Aerobactin transport via ton system (extracellular), no gene assigned. MetaNetX MNXR95930.
- Coprogen [extracellular space] + H+ [periplasm] → Coprogen [periplasm] + H+ [cytosol]. Coprogen transport via ton system (extracellular), encoded by fhuE [SFV_1122] and (tonB [SFV_1266] and exbD [SFV_3056] and exbB [SFV_3057]). MetaNetX MNXR96875.
- Chloramphenicol [periplasm] + H+ [periplasm] → Chloramphenicol [extracellular space] + H+ [cytosol]. Chloramphenicol transport via TolC system, encoded by acrA [SFV_0436] and acrD [SFV_2514] and tolC [SFV_3080]. MetaNetX MNXR96809.
- Cu+ [cytosol] + H+ [extracellular space] → Cu+ [extracellular space] + H+ [cytosol]. Copper transport out via proton antiport, encoded by cusC and ylcC [SFV_0506] and cusB and ybdE [SFV_0515]. MetaNetX MNXR96953.
- Deoxyadenosine [extracellular space] ⇌ Deoxyadenosine [periplasm]. Deoxyadenosine transport via diffusion (extracellular to periplasm), encoded by tsx [SFV_0376]. MetaNetX MNXR97081.
- Deoxycytidine [extracellular space] ⇌ Deoxycytidine [periplasm]. Deoxycytidine transport via diffusion (extracellular to periplasm), encoded by tsx [SFV_0376]. MetaNetX MNXR97208.
- Dodecanoate (n-C12:0) [extracellular space] → Dodecanoate (n-C12:0) [periplasm]. Fatty acid (dodecanoate) transport via facilitated irreversible diffusion (extracellular to periplasm), encoded by fadL [SFV_2412]. MetaNetX MNXR97211.
- Doxorubicin [periplasm] + H+ [periplasm] → Doxorubicin [extracellular space] + H+ [cytosol]. Doxorubicin transport via TolC system, encoded by acrA [SFV_0436] and acrD [SFV_2514] and tolC [SFV_3080]. MetaNetX MNXR97761.
- Deoxyuridine [extracellular space] ⇌ Deoxyuridine [periplasm]. Deoxyuridine transport via diffusion (extracellular to periplasm), encoded by tsx [SFV_0376]. MetaNetX MNXR97819.
- Cobinamide [extracellular space] + H+ [periplasm] → Cobinamide [periplasm] + H+ [cytosol]. Cobinamide transport via ton system (extermal), encoded by btuB [SFV_4039] and (tonB [SFV_1266] and exbD [SFV_3056] and exbB [SFV_3057]). MetaNetX MNXR96468.
- Ferric 2,3-dihydroxybenzoylserine [extracellular space] + H+ [periplasm] → Ferric 2,3-dihydroxybenzoylserine [periplasm] + H+ [cytosol]. Ferric 2,3-dihydroxybenzoylserine transport via ton system (extracellular), encoded by (fiu and (tonB [SFV_1266] and exbD [SFV_3056] and exbB [SFV_3057])) or (cirA [SFV_2230] and (tonB [SFV_1266] and exbD [SFV_3056] and exbB [SFV_3057])). MetaNetX MNXR99512.
- Cob(I)alamin [extracellular space] + H+ [periplasm] → Cob(I)alamin [periplasm] + H+ [cytosol]. Cob(1)alamin transport via ton system (extermal), encoded by btuB [SFV_4039] and (tonB [SFV_1266] and exbD [SFV_3056] and exbB [SFV_3057]). MetaNetX MNXR96472.
- Fe(III)hydroxamate [extracellular space] + H+ [periplasm] → Fe(III)hydroxamate [periplasm] + H+ [cytosol]. Fe(III)hydroxamine transport via ton system (extracellular), encoded by fhuA [SFV_0135] and (tonB [SFV_1266] and exbD [SFV_3056] and exbB [SFV_3057]). MetaNetX MNXR99521.
- Ferrichrome [extracellular space] + H+ [periplasm] → Ferrichrome [periplasm] + H+ [cytosol]. Ferrichrome transport via ton system (extracellular), encoded by fhuA [SFV_0135] and (tonB [SFV_1266] and exbD [SFV_3056] and exbB [SFV_3057]). MetaNetX MNXR99537.
- Fe-enterobactin [extracellular space] + H+ [periplasm] → Fe-enterobactin [periplasm] + H+ [cytosol]. Fe-enterobactin transport via ton system (extracellular), encoded by fepA [SFV_0529] and (tonB [SFV_1266] and exbD [SFV_3056] and exbB [SFV_3057]). MetaNetX MNXR99549.
- Fusidic acid [periplasm] + H+ [periplasm] → Fusidic acid [extracellular space] + H+ [cytosol]. Fusidic acid transport via TolC system, encoded by acrA [SFV_0436] and acrD [SFV_2514] and tolC [SFV_3080]. MetaNetX MNXR99718.
- Generic ferrioxamine-Fe-III [extracellular space] + H+ [periplasm] → Generic ferrioxamine-Fe-III [periplasm] + H+ [cytosol]. Ferroxamine transport via ton system (extracellular), encoded by fhuA [SFV_0135] and (tonB [SFV_1266] and exbD [SFV_3056] and exbB [SFV_3057]). MetaNetX MNXR143102.
- D-Glucose [extracellular space] → D-Glucose [periplasm]. Glucose transport via diffusion (extracellular to periplasm), encoded by lamB [SFV_4178]. MetaNetX MNXR100188.
- Hexadecanoate (n-C16:0) [extracellular space] → Hexadecanoate (n-C16:0) [periplasm]. Hexadecanoate transport via facilitated irreversible diffusion (extracellular to periplasm), encoded by fadL [SFV_2412]. Rhea 45257, 45256; MetaNetX MNXR99101.
- Hexadecenoate (n-C16:1) [extracellular space] → Hexadecenoate (n-C16:1) [periplasm]. Hexadecenoate transport via facilitated irreversible diffusion (extracellular to periplasm), encoded by fadL [SFV_2412]. MetaNetX MNXR99102.
- Inosine [extracellular space] ⇌ Inosine [periplasm]. Inosine transport via diffusion (extracellular to periplasm), encoded by tsx [SFV_0376]. MetaNetX MNXR100849.
- Maltohexaose [extracellular space] → Maltohexaose [periplasm]. Maltohexaose transport via diffusion (extracellular to periplasm) irreversible, encoded by lamB [SFV_4178]. MetaNetX MNXR101354.
- Maltopentaose [extracellular space] → Maltopentaose [periplasm]. MaltopentaoseMaltotriose transport via diffusion (extracellular to periplasm) irreversible, encoded by lamB [SFV_4178]. MetaNetX MNXR101356.
- Maltotriose [extracellular space] → Maltotriose [periplasm]. Maltotriose transport via diffusion (extracellular to periplasm) irreversible, encoded by lamB [SFV_4178]. MetaNetX MNXR101359.
- Maltotetraose [extracellular space] → Maltotetraose [periplasm]. MaltotetraoseMaltotriose transport via diffusion (extracellular to periplasm) irreversible, encoded by lamB [SFV_4178]. MetaNetX MNXR101361.
- Maltose [extracellular space] → Maltose [periplasm]. MaltoseMaltotriose transport via diffusion (extracellular to periplasm) irreversible, encoded by lamB [SFV_4178]. Rhea 33173, 33172; MetaNetX MNXR101364.
- H+ [periplasm] + Minocycline [periplasm] → H+ [cytosol] + Minocycline [extracellular space]. Minocycline transport via TolC system, encoded by acrA [SFV_0436] and acrD [SFV_2514] and tolC [SFV_3080]. MetaNetX MNXR101583.
- Myo-Inositol hexakisphosphate [extracellular space] → Myo-Inositol hexakisphosphate [periplasm]. Myo-inositol phosphate transport via diffusion (extracellular to periplasm), no gene assigned. MetaNetX MNXR101585.
- Octadecanoate (n-C18:0) [extracellular space] → Octadecanoate (n-C18:0) [periplasm]. Octadecanoate transport via facilitated irreversible diffusion (extracellular to periplasm), encoded by fadL [SFV_2412]. Rhea 39807, 39808; MetaNetX MNXR99109.
- Octadecenoate (n-C18:1) [extracellular space] → Octadecenoate (n-C18:1) [periplasm]. Octadecenoate (n-C18:1) transport via facilitated irreversible diffusion (extracellular to periplasm), encoded by fadL [SFV_2412]. Rhea 33658, 33655; MetaNetX MNXR99110.
- Guanine [extracellular space] ⇌ Guanine [periplasm]. Guanine transport via diffusion (extracellular to periplasm), encoded by tsx [SFV_0376]. MetaNetX MNXR100465.
- Protoheme [periplasm] → Protoheme [extracellular space]. Protoheme transport irreversible out via diffusion (periplasm to extracellular), no gene assigned. MetaNetX MNXR102625.
- Tetradecanoate (n-C14:0) [extracellular space] → Tetradecanoate (n-C14:0) [periplasm]. Tetradecanoate transport via facilitated irreversible diffusion (extracellular to periplasm), encoded by fadL [SFV_2412]. MetaNetX MNXR99092.
- Tetradecenoate (n-C14:1) [extracellular space] → Tetradecenoate (n-C14:1) [periplasm]. Tetradecenoate transport via facilitated irreversible diffusion (extracellular to periplasm), encoded by fadL [SFV_2412]. MetaNetX MNXR99096.
- H+ [periplasm] + Tetracycline [periplasm] → H+ [cytosol] + Tetracycline [extracellular space]. Tetracycline transport via TolC system, encoded by acrA [SFV_0436] and acrD [SFV_2514] and tolC [SFV_3080]. MetaNetX MNXR104977.
- Uridine [extracellular space] ⇌ Uridine [periplasm]. Uridine transport via diffusion (extracellular to periplasm), encoded by tsx [SFV_0376]. MetaNetX MNXR105165.
- 4-Hydroxyphenylacetate [extracellular space] ⇌ 4-Hydroxyphenylacetate [periplasm]. 4-hydroxyphenylacetate transport via diffusion (extracellular to periplasm), encoded by phoE [SFV_0289] or ompF [SFV_0931] or ompN or ompC [SFV_2290]. MetaNetX MNXR95054.
- Novobiocin [extracellular space] ⇌ Novobiocin [periplasm]. Novobiocin transport via diffusion (extracellular to periplasm), spontaneous (no gene). Rhea 35178, 35176; MetaNetX MNXR102008.
- H+ [periplasm] + Novobiocin [periplasm] → H+ [cytosol] + Novobiocin [extracellular space]. Novobiocin transport via TolC system, encoded by acrA [SFV_0436] and acrD [SFV_2514] and tolC [SFV_3080]. MetaNetX MNXR102009.
- Rifampin [extracellular space] ⇌ Rifampin [periplasm]. Rifampin transport via diffusion (extracellular to periplasm), spontaneous (no gene). Rhea 35234, 35231; MetaNetX MNXR104014.
- H+ [periplasm] + Rifampin [periplasm] → H+ [cytosol] + Rifampin [extracellular space]. Rifampin transport via TolC system, encoded by acrA [SFV_0436] and acrD [SFV_2514] and tolC [SFV_3080]. MetaNetX MNXR104015.

Subsystem: Transport, Outer Membrane